Isohexadecanoyllipoteichoic acid (n=24), linked, D-alanine substituted (cpd15781) in ModelSEED biochemistry

formula C191H352N24O159P24, charge -24, mass 6268.0

Formed in:
- 24 ATP + 24 D-Alanine + Isohexadecanoyllipoteichoic acid (n=24), linked, unsubstituted <=> 24 PPi + 24 AMP + 24 H+ + Isohexadecanoyllipoteichoic acid (n=24), linked, D-alanine substituted (rxn10324)
Consumed in:
- 0.004866 Palmitoyllipoteichoic acid (n=24), linked, unsubstituted + 0.001122 Myristoyllipoteichoic acid (n=24), linked, unsubstituted + 0.001761 Stearoyllipoteichoic acid (n=24), linked, unsubstituted + 0.003687 Isoheptadecanoyllipoteichoic acid (n=24), linked, unsubstituted + 0.008667 Anteisoheptadecanoyllipoteichoic acid (n=24), linked, unsubstituted + 0.0005365 Isotetradecanoyllipoteichoic acid (n=24), linked, unsubstituted + 0.009356 Isopentadecanoyllipoteichoic acid (n=24), linked, unsubstituted + 0.01585 Anteisopentadecanoyllipoteichoic acid (n=24), linked, unsubstituted + 0.002264 Isohexadecanoyllipoteichoic acid (n=24), linked, unsubstituted + 0.002269 Palmitoyllipoteichoic acid (n=24), linked, glucose substituted + 0.0005201 Myristoyllipoteichoic acid (n=24), linked, glucose substituted + 0.0008257 Stearoyllipoteichoic acid (n=24), linked, glucose substituted + 0.001724 Isoheptadecanoyllipoteichoic acid (n=24), linked, glucose substituted + 0.004053 Anteisoheptadecanoyllipoteichoic acid (n=24), linked, glucose substituted + 0.0002488 Isotetradecanoyllipoteichoic acid (n=24), linked, glucose substituted + 0.00435 Isopentadecanoyllipoteichoic acid (n=24), linked, glucose substituted + 0.00737 Anteisopentadecanoyllipoteichoic acid (n=24), linked, glucose substituted + 0.001056 Isohexadecanoyllipoteichoic acid (n=24), linked, glucose substituted + 0.002032 Palmitoyllipoteichoic acid (n=24), linked, N-acetyl-D-glucosamine + 0.0004655 Myristoyllipoteichoic acid (n=24), linked, N-acetyl-D-glucosamine + 0.0007401 Stearoyllipoteichoic acid (n=24), linked, N-acetyl-D-glucosamine + 0.001545 Isoheptadecanoyllipoteichoic acid (n=24), linked, N-acetyl-D-glucosamine + 0.003631 Anteisoheptadecanoyllipoteichoic acid (n=24), linked, N-acetyl-D-glucosamine + 0.0002227 Isotetradecanoyllipoteichoic acid (n=24), linked, N-acetyl-D-glucosamine + 0.003895 Isopentadecanoyllipoteichoic acid (n=24), linked, N-acetyl-D-glucosamine + 0.006599 Anteisopentadecanoyllipoteichoic acid (n=24), linked, N-acetyl-D-glucosamine + 0.0009457 Isohexadecanoyllipoteichoic acid (n=24), linked, N-acetyl-D-glucosamine + 0.006441 Palmitoyllipoteichoic acid (n=24), linked, D-alanine substituted + 0.00148 Myristoyllipoteichoic acid (n=24), linked, D-alanine substituted + 0.002339 Stearoyllipoteichoic acid (n=24), linked, D-alanine substituted + 0.004889 Isoheptadecanoyllipoteichoic acid (n=24), linked, D-alanine substituted + 0.01149 Anteisoheptadecanoyllipoteichoic acid (n=24), linked, D-alanine substituted + 0.0007078 Isotetradecanoyllipoteichoic acid (n=24), linked, D-alanine substituted + 0.01236 Isopentadecanoyllipoteichoic acid (n=24), linked, D-alanine substituted + 0.02094 Anteisopentadecanoyllipoteichoic acid (n=24), linked, D-alanine substituted + 0.002997 Isohexadecanoyllipoteichoic acid (n=24), linked, D-alanine substituted <=> Lipoteichoic acid content (rxn10200)
- 3.97e-05 Isoheptadecanoyllipoteichoic acid (n=24), linked, D-alanine substituted + 4.02e-05 Isotetradecanoyllipoteichoic acid (n=24), linked, D-alanine substituted + 4.01e-05 Isopentadecanoyllipoteichoic acid (n=24), linked, D-alanine substituted + 3.99e-05 Isohexadecanoyllipoteichoic acid (n=24), linked, D-alanine substituted <=> Isobranched, D-alanine lipoteichoic acid (rxn12481)